dermatan sulfate degradation (metazoa)

Organism: Homo sapiens
Source: HumanCyc 17.1

Reaction steps:
1. H2O + dermatan sulfate => dermatan sulfate disaccharide (EC 3.2.1.35; RXN-11618)
   enzyme: dermatan sulfate hydrolase, encoded by HYAL1; located in lysosome; evidence: experimental, PMID 9223416. Note: About hyaluronidases Hyaluronan is a multifunctional high molecular weight polysaccharide found throughout the animal kingdom, especially in the extracellular matrix (ECM) of soft connective tissues. Hyaluronan is thought to be involved in cell proliferation, migration and differentiation. Hyaluronidase-mediated degradation of hyaluronan increases the permeability of connective tissues and decreases the viscosity of body fluids and is involved in many biological processes, including acrosomal reaction/ovum fertilization. Despite their name, some of the hyaluronidases have been observed to degrade not only hyaluronan, but also a chondroitin sulfate and dermatan sulfate containing 4-O-sulfo-N-acetyl-D-galactosamine and L-iduronate 2-O-sulfate-[core protein] [PMID 14771896, 4228841, 4228842, 11427239]. As a matter of fact, one of the mammalian hyaluronidases (HS02883) is specific for a chondroitin sulfate and does not accept hyaluronan as a substrate [PMID 19889881]. Six hyaluronidase-like genes have been identified in humans. They include HS03763, HS00926, G-12142, HS02883, HS02884 and one pseudogene, PHYAL1 [PMID 10493834, 11731267]. Three of these, HS00926, HS02883, and HS02884, are anchored to the plasma membrane by a glycosylphosphatidylinositol (GPI) link [PMID 14514708]. The mechanism of catalysis employed by these enzymes is unique, as the substrate participates in the mechanism of action of its own catalysis [PMID 16104017]. About This enzyme HS03763 and HS00926 are the major hyaluronidases expressed in human somatic tissues, and HS03763 is also the predominant hyaluronidase of human plasma. The enzyme has been purified to homogeneity from plasma, and the gene encoding it was cloned and expressed in human embryonic kidney cells [PMID 9223416]. This enzyme exists only as a 54 kDa single polypeptide glycoprotein in plasma, but a shorter 49 kDa form has been detected in urine [PMID 9409739] The enzyme, is most active at an acidic pH and is located in the lysosome, generates predominantly tetrasaccharides and hexasaccharides. The enzyme can hydrolyze both hyaluronan and a chondroitin sulfate, although the latter is degraded in a much slower rate. The bonds that are common in dermatan sulfate containing 4-O-sulfo-N-acetyl-D-galactosamine and L-iduronate 2-O-sulfate-[core protein] are not a substrate [PMID 19889881]. Mutations in this gene are associated with mucopolysaccharidosis type IX, or hyaluronidase deficiency [PMID 10339581]. The gene is one of several related genes in a region of chromosome 3p21.3 associated with tumor suppression [PMID 10702795, 9503017, 8603390]. Eight alternatively spliced transcript variants of this gene encoding six distinct isoforms have been described [PMID 12084718].
   enzyme: dermatan sulfate hydrolase, encoded by SPAM1; evidence: experimental, PMID 4228842, 4228841. Note: About hyaluronidases Hyaluronan is a multifunctional high molecular weight polysaccharide found throughout the animal kingdom, especially in the extracellular matrix (ECM) of soft connective tissues. Hyaluronan is thought to be involved in cell proliferation, migration and differentiation. Hyaluronidase-mediated degradation of hyaluronan increases the permeability of connective tissues and decreases the viscosity of body fluids and is involved in many biological processes, including acrosomal reaction/ovum fertilization. Despite their name, some of the hyaluronidases have been observed to degrade not only hyaluronan, but also a chondroitin sulfate and dermatan sulfate containing 4-O-sulfo-N-acetyl-D-galactosamine and L-iduronate 2-O-sulfate-[core protein] [PMID 14771896, 4228841, 4228842, 11427239]. As a matter of fact, one of the mammalian hyaluronidases (HS02883) is specific for a chondroitin sulfate and does not accept hyaluronan as a substrate [PMID 19889881]. Six hyaluronidase-like genes have been identified in humans. They include HS03763, HS00926, G-12142, HS02883, HS02884 and one pseudogene, PHYAL1 [PMID 10493834, 11731267]. Three of these, HS00926, HS02883, and HS02884, are anchored to the plasma membrane by a glycosylphosphatidylinositol (GPI) link [PMID 14514708]. The mechanism of catalysis employed by these enzymes is unique, as the substrate participates in the mechanism of action of its own catalysis [PMID 16104017]. About This enzyme The HS02884 (SPerm Adhesion Molecule 1) gene is located on chromosome region 7q31.3, close to HS02883 [PMID 2269661, 8234258, 8575780], and encodes a GPI-anchored enzyme that is located on the sperm surface and in the lysosome-derived acrosome, where it is bound to the inner acrosomal membrane. The enzyme, which is commonly associated with testes, facilitates penetration of sperm to the ovum by digesting the hyaluronate layer that surrounds the cumulus cells [PMID 8282124, 8195297]. PH-20 is unique among the hyaluronidases in that it has enzyme activity at both acid and neutral pH. The neutral pH activity is responsible for the degradation of the cumulus extra cellular matrix layer [PMID 11114590]. The enzyme is also known to process a chondroitin sulfate is a slower rate [PMID 14329286, 11427239]. The protein also acts as a receptor that plays a role in hyaluronic acid induced cell signaling, and a receptor that is involved in sperm-zona pellucida adhesion [PMID 11731269]. Abnormal expression of this gene in tumors has implicated this protein in degradation of basement membranes leading to tumor invasion and metastasis. Multiple protein isoforms are encoded by transcript variants of this gene. Note that this gene was previously referred to as HYAL1. However, that name now belongs to a different gene, and this gene has been assigned the official symbol SPAM1.
2. [dermatan-sulfate]-2-O-sulfo-α-L-iduronate + H2O => [dermatan]-α-L-iduronate + 2 H+ + sulfate (EC 3.1.6.13; RXN-11569)
   enzyme: Iduronate 2-sulfatase, gene not recorded (protein iduronate 2-sulfatase complex); evidence: experimental, PMID 8424762. Note: Iduronate 2-sulfatase is required for the lysosomal degradation of heparan sulfate and dermatan sulfate containing 4-O-sulfo-N-acetyl-D-galactosamine and L-iduronate 2-O-sulfate-[core protein]. The HS00286 gene has been sequenced [PMID 8244397] and its structure characterized [PMID 8490623]. A few cDNA clones have been isolated [PMID 212246]. Iduronate-2-sulfatase has a strong sequence homology with human arylsulfatases A, B, and C, and human glucosamine-6-sulfatase. Mucopolysaccharidosis type II (MPS II, Hunter syndrome) is an X-chromosome-linked recessive lysosomal storage disorder that results from a deficiency of iduronate-2-sulphatase. Patients with MPS II store and excrete large amounts of partially degraded heparan sulfate and dermatan sulfate containing 4-O-sulfo-N-acetyl-D-galactosamine and L-iduronate 2-O-sulfate-[core protein] [PMID 1901826, 9147653, 11462244]. A chimeric cDNA has been expressed in CHO cells, and a clonal cell line that accumulated the recombinant enzyme at greater than 10 mg/ml in conditioned medium was identified [PMID 8424762]. Enzyme secreted from this cell line was shown to be endocytosed into MPS II fibroblasts via the mannose 6-phosphate receptor and localized to the lysosomal compartment, resulting in correction of the storage phenotype of these cells. The recombinant enzyme has also been purified and characterized.
   enzyme: iduronate 2 sulfatase precursor, gene not recorded
   enzyme: iduronate 2-sulfatase precursor, gene not recorded; located in lysosome
   follows step 3
3. [dermatan]-α-L-iduronate + H2O => α-L-iduronate + [dermatan]-N-acetyl-D-galactosamine (EC 3.2.1.76; 3.2.1.76-RXN)
   enzyme: L-iduronidase, encoded by IDUA; inhibited by p-chloromercuribenzoate, Cu2+; evidence: experimental, PMID 2470345, 30407. Note: α-L-iduronidase hydrolyzes unsulfated α-L-iduronosidic linkages of dermatan sulfate containing 4-O-sulfo-N-acetyl-D-galactosamine and L-iduronate 2-O-sulfate-[core protein] and heparan sulfate, and is required for the lysosomal degradation of these compounds. The enzyme has been purified 25,000-fold from human kidney [PMID 30407]. That report found that the protein dissociates into 30 kDa fragments under reducing conditions. Activity was inhibited by Cu2+, but not significantly by other divalent cations or EDTA. Enzyme purified from human liver was predominantly of 65 kDa, although seven bands of different sizes were observed [PMID 2470345]. The seven polypeptides were derived from a single gene product, and it was proposed that different proportions of these polypeptides can function as different isoforms of the enzyme. A cDNA encoding the enzyme has been isolated, sequenced, and expressed successfully in CHO cells [PMID 1946389, 1505961]. The gene has been localized to 4p16.3 [PMID 1832239]. Mutations in this gene that result in enzymatic deficiency lead to the autosomal recessive disease Mucopolysaccharidosis Type I [PMID 2170400, 1362562]. The gene has also been linked to Huntington's disease [PMID 1832239].
4. H2O + an N-acetyl-β-D-galactosalaminyl-[glycan] => N-acetyl-β-D-galactosamine + a glycan (EC 3.2.1.52; RXN-11622)
   enzyme: Beta-hexosaminidase subunit beta chain A, gene not recorded; located in lysosome. Note: The β subunit of β-hexosaminidase is cleaved by proteolytic processing into two subunits - β-hexosaminidase subunit β chain A and β-hexosaminidase subunit β chain B.
   enzyme: N-acetyl-β-D-galactosaminidase, encoded by HEXA; evidence: experimental, PMID 8652542. Note: There are 3 forms of β-hexosaminidase in mammals: β-hexosaminidase A is a trimer composed of one α subunit, one β chain A subunit and one β chain B subunit; β-hexosaminidase B is a tetramer of two β chain A subunits and two β chain B subunits; and β hexosaminidase S is an homodimer of two α subunits [PMID 8663217]. The two β chains are derived from the cleavage of the β subunit precursor encoded by HS00629 [PMID 2965147]. The enzymes are responsible for the degradation of a variety of other molecules containing terminal N-acetyl hexosamine residues, including glycoproteins, glycolipids, and proteoglycans. The two subunits are similar to each other, with some differences. The site on the β-subunit primarily degrades neutral substrates, whereas the α-subunit site is, in addition, active against sulfated substrates [PMID 8663217]. The main substrate for β-hexosaminidase A is the ganglioside GM2 [PMID 10571007]. Activity towards this substrate requires a cofactor - a small glycolipid transport protein known as the GM2 activator protein (GM2A) [PMID 10571007]. The HS06726 gene has been mapped to chromosomal region 15q23-q24 [PMID 1829032]. cDNAs have been cloned [PMID 2933746, 3013851] and the gene has been characterized [PMID 2952641]. Mutations in either gene lead to an accumulation of GM2 ganglioside in neurons and neurodegenerative disorders termed the GM2 gangliosidoses [PMID 1720305, 8357844]. In addition, mutations in the α subunit gene lead to Tay-Sachs disease (GM2-gangliosidosis type I) [PMID 1829032]. The most common Tay-Sachs allele worldwide contains a 4-bp insertion in exon 11 that produces a downstream premature termination codon [PMID 7887427].
   enzyme: N-acetyl-β-D-galactosaminidase, encoded by HEXA; evidence: experimental, PMID 11707436. Note: There are 3 forms of β-hexosaminidase in mammals: β-hexosaminidase A is a trimer composed of one α subunit, one β chain A subunit and one β chain B subunit; β-hexosaminidase B is a tetramer of two β chain A subunits and two β chain B subunits; and β hexosaminidase S is an homodimer of two α subunits [PMID 8663217]. The two β chains are derived from the cleavage of the β subunit precursor encoded by HS00629 [PMID 2965147]. The enzymes are responsible for the degradation of a variety of other molecules containing terminal N-acetyl hexosamine residues, including glycoproteins, glycolipids, and proteoglycans. The two subunits are similar to each other, with some differences. The site on the β-subunit primarily degrades neutral substrates, whereas the α-subunit site is, in addition, active against sulfated substrates [PMID 8663217]. The main substrate for β-hexosaminidase A is the ganglioside GM2 [PMID 10571007]. The role of β hexosaminidase S is less well defined. Experiments conducted with double knockout mice revealed that these mice accumulated products of incomplete dermatan sulfate degradation and fragments of N-glycan degradation [PMID 11707436]. In vitro, recombinant S enzyme was highly active on water-soluble and amphiphilic glycoconjugates including artificial substrates, sulfated GAG fragments, and the sulfated glycosphingolipid SM2 [PMID 11707436]. The HS06726 gene has been mapped to chromosomal region 15q23-q24 [PMID 1829032]. cDNAs have been cloned [PMID 2933746, 3013851] and the gene has been characterized [PMID 2952641]. Due to the activity of β-hexosaminidase A, mutations in the HS06726 gene lead to an accumulation of GM2 ganglioside in neurons and neurodegenerative disorders termed the GM2 gangliosidoses [PMID 1720305, 8357844] as well as to Tay-Sachs disease (GM2-gangliosidosis type I) [PMID 1829032]. The most common Tay-Sachs allele worldwide contains a 4-bp insertion in exon 11 that produces a downstream premature termination codon [PMID 7887427].
   enzyme: N-acetyl-β-D-galactosaminidase, gene not recorded (protein β-hexosaminidase B); evidence: experimental, PMID 8652542. Note: There are 3 forms of β-hexosaminidase in mammals: β-hexosaminidase A is a trimer composed of one α subunit, one β chain A subunit and one β chain B subunit; β-hexosaminidase B is a tetramer of two β chain A subunits and two β chain B subunits; and β hexosaminidase S is an homodimer of two α subunits [PMID 8663217]. The two β chains are derived from the cleavage of the β subunit precursor encoded by HS00629 [PMID 2965147]. The enzymes are responsible for the degradation of a variety of other molecules containing terminal N-acetyl hexosamine residues, including glycoproteins, glycolipids, and proteoglycans. The two subunits are similar to each other, with some differences. The site on the β-subunit primarily degrades neutral substrates, whereas the α-subunit site is, in addition, active against sulfated substrates [PMID 8663217]. Unlike β-hexosaminidase A, β-hexosaminidase B does not accept ganglioside GM2 as a substrate [PMID 8663217]. The HS00629 gene has been isolated and characterized [PMID 2977375, 2964638], and cDNA clones have been isolated [PMID 2579389, 2147427]. Mutations in the HS00629 gene lead to an accumulation of GM2 ganglioside in neurons and neurodegenerative disorders termed the GM2 gangliosidoses [PMID 1720305, 8357844].

Genes (4): HYAL1, SPAM1, IDUA, HEXA

Identifier: PWY-6576
Pathway class: Glycan Degradation; Glycosaminoglycan Degradation
Evidence: computational, experimental
References: PMID 12213784

Summary:
Dermatan sulfate is a sulfated glycosaminoglycan composed of repeating disacchride units of variable composition. Dermatan sulfate is expressed in many mammalian tissues and is the predominant glycan present in the extracellular matrix of skin. Dermatan and dermatan sulfate proteoglycans have also been implicated in cardiovascular disease, tumorigenesis, infection, wound repair, and fibrosis [PMID 12213784]. The most common disaccharide unit in dermatan sulfate is composed of α-L-iduronate and N-acetyl-β-D-galactosamine, which are often sulfated to 2-O-sulfo-α-L-iduronate, N-acetyl-β-D-galactosamine 4-sulfate, β-N-acetyl-D-glucosamine 6-sulfate or N-acetyl-D-galactosamine 4,6-bissulfate. Within cells, dermatan sulfate is degraded in two steps. The initial endohydrolysis is followed by the sequential action of lysosomal exoenzymes to reduce the resulting oligosaccharides to monosaccharides and inorganic sulfate. The first step is catalyzed by a class of human enzymes known as hyaluronidases. This family of enzymes is known to degrade hyaluronan as well as chondroitin sulfate and dermatan sulfate by cleaving internal β-linked (1,4)-glycosidic bonds [PMID 8528065]. The products of this cleavage vary in size, but fragments of hexa- or tetrasaccharides are often observed. Following partial catabolism by endoenzymes, dermatan sulfate is degraded from the non-reducing terminus by the sequential action of highly specific lysosomal exoenzymes. These lysosomal exoenzymes include N-acetyl-β-D-galactosaminidases (several forms exist, composed of different combinations of the products of the HEXA and HEXB genes), which remove terminal N-acetyl-β-D-galactosamine residues [PMID 8663217], and α-L-iduronidase, which remove terminal α-L-iduronate residues [PMID 30407]. A crucial step in the process is the removal of inorganic sulfate from 2-O-sulfo-α-L-iduronate residues, which is necessary to enable exit out of the lysosome. The enzyme that catalyzes this step is the iduronate 2-sulfatase complex ((EC 3.1.6.13, encoded by IDS). This enzyme removes the C2-sulfate ester bond of non-reducing terminal 2-O-sulfo-α-L-iduronate residues only [PMID 8424762]. The combined action of these enzyme acts to reduce dermatan sulfate and similar oligosaccharides to monosaccharides, which exit the lysosome and recycled by the cell [PMID 12213784].
